Enkephalin, Ala(2)-MePhe(4)-Gly(5)-
Homo sapiens, Comparative Toxicogenomics Database, MeSH D020875

Enkephalin, Ala(2)-MePhe(4)-Gly(5)- affects the localization of protein:
- ARRB2 (PMID 27030709)

Enkephalin, Ala(2)-MePhe(4)-Gly(5)- binds to protein:
- OPRM1 (PMID 27936172)

Enkephalin, Ala(2)-MePhe(4)-Gly(5)- results in increased activity of protein:
- OPRM1 (PMID 26476280)

Enkephalin, Ala(2)-MePhe(4)-Gly(5)- results in increased phosphorylation of protein:
- OPRM1 (PMID 23300227)

Interactions in context:
- ((3-methoxythiophen-2-yl)methyl)((2-(9-(pyridin-2-yl)-6-oxaspiro(4.5)decan-9-yl)ethyl))amine inhibits the reaction [[OPRM1 protein co-treated with Enkephalin, Ala(2)-MePhe(4)-Gly(5)-] results in increased activity of ARRB2 protein] (PMID 23300227)
- N'-(3,4-dihydroxybenzylidene)-3-hydroxy-2-naphthahydrazide affects the reaction [Enkephalin, Ala(2)-MePhe(4)-Gly(5)- affects the localization of ARRB2 protein] (PMID 27030709)
- [OPRM1 protein co-treated with Enkephalin, Ala(2)-MePhe(4)-Gly(5)-] results in increased activity of ARRB2 protein (PMID 23300227, 27192616)
- Sodium Chloride affects the reaction [Enkephalin, Ala(2)-MePhe(4)-Gly(5)- affects the localization of ARRB2 protein] (PMID 27030709)
- 7-hydroxymitragynine affects the reaction [Enkephalin, Ala(2)-MePhe(4)-Gly(5)- binds to and results in increased activity of OPRM1 protein] (PMID 27192616)
- Buprenorphine inhibits the reaction [Enkephalin, Ala(2)-MePhe(4)-Gly(5)- binds to OPRM1 protein] (PMID 21866885)
- Enkephalin, Ala(2)-MePhe(4)-Gly(5)- binds to and results in increased activity of OPRM1 protein (PMID 21866885, 21958337, 27192616)
- mitragynine affects the reaction [Enkephalin, Ala(2)-MePhe(4)-Gly(5)- binds to and results in increased activity of OPRM1 protein] (PMID 27192616)
- Naloxone inhibits the reaction [Enkephalin, Ala(2)-MePhe(4)-Gly(5)- binds to and results in increased activity of OPRM1 protein] (PMID 27192616)
- Tamoxifen inhibits the reaction [Enkephalin, Ala(2)-MePhe(4)-Gly(5)- binds to OPRM1 protein] (PMID 27936172)

Effects on cell and tissue processes:
- Enkephalin, Ala(2)-MePhe(4)-Gly(5)- results in increased apoptotic process, in Jurkat Cells (PMID 10534122)
- Enkephalin, Ala(2)-MePhe(4)-Gly(5)- results in increased receptor internalization, in HEK293 Cells (PMID 23300227)
